Oxidative phosphorylation, decreased
Key event 1477, AOP-Wiki

Level of organisation: Cellular
Upstream events: Decrease, Glycolysis; Inhibition, NADH-ubiquinone oxidoreductase  (complex I); Decrease, Mitochondrial membrane potential
Downstream events: Mitochondrial ATP production, decreased; Decreased Na/K ATPase activity; Decrease, Adenosine triphosphate pool

Part of:
- Reduction in photophosphorylation leading to growth inhibition in aquatic plants (AOP 245, as key event)
- Inhibition of complex I of the electron transport chain leading to chemical induced Fanconi syndrome (AOP 276, as key event)
- Excessive reactive oxygen species production leading to mortality (2) (AOP 328, as key event)
- Deposition of ionising energy leading to population decline via mitochondrial dysfunction (AOP 387, as key event)

How it works:
Oxidative phosphorylation is the process in which reducing equivalents (NADH, FADH2) produced from catabolism of carbohydrates or fatty acid are further metabolised in the mitochondrial electron transport chain (ETC) to produce ATP. This is done by a set of enzymes that responsible for building a proton gradient across the inner mitochondrial membrane that allows ATP production by the ATP synthase. When this chain is interrupted (e.g. interference by ROS, dissipation of the proton gradient, loss of integrity of the mitochondrial membranes), oxidative phosphorylation is decreased and ATP production by this means is impaired.
The dissipation of the proton gradient results in a loss of the highly negative mitochondrial membrane potential (MMP) and a depletion of ATP. When the ETC is blocked, a decrease in O2 consumption rate can also be observed, as O2 is consumed to pump the protons into the intermembrane space of the mitochondria.

How it is measured or detected:
The MMP can be studied with mitochondrial dyes (e.g. JC-1, rhodamine 123) (Sakamuru et al. 2012), extracellular lactate reflects an increase in glycolytic rate (colorimetric assay) which can compensate for the low ATP production in the mitochondria (Limonciel et al. 2011) and O2 consumption can now be finely measured using the Seahorse device from Agilent (Abe et al. 2010)

References:
Abe, Yoshifusa et al. 2010. “Bioenergetic Characterization of Mouse Podocytes.” American Journal of Physiology. Cell Physiology 299(2):C464-76. Retrieved December 5, 2017 (http://www.ncbi.nlm.nih.gov/pubmed/20445170).
Limonciel, A. et al. 2011. “Lactate Is an Ideal Non-Invasive Marker for Evaluating Temporal Alterations in Cell Stress and Toxicity in Repeat Dose Testing Regimes.” Toxicology in Vitro 25(8).
Sakamuru, Srilatha et al. 2012. “Application of a Homogenous Membrane Potential Assay to Assess Mitochondrial Function.” Physiological Genomics 44(9):495–503. Retrieved December 5, 2017 (http://www.ncbi.nlm.nih.gov/pubmed/22433785).